MNXR109425: R05250

Reaction: 1,2,3-trihydroxybenzene + NADP(+) + H2O = H(+) + resorcinol + O2 + NADPH
Mass and charge balanced.

The same reaction in each source database:
- KEGG R05250: 1,2,3-Trihydroxybenzene + NADP+ + H2O <=> Resorcinol + Oxygen + NADPH + H+
- ModelSEED rxn03564 (R05250): H2O + NADP + Pyrogallol = NADPH + O2 + H+ + Resorcin
